Curated chemical-gene interactions, Comparative Toxicogenomics Database (part 2 of 16)
Organism: Mus musculus

- the compound inhibits the reaction [the compound deficiency results in increased expression of ARL2BP mRNA] (PMID 22629407)
- [NFE2L2 protein affects the susceptibility to the compound] which affects the expression of ARL4A mRNA (PMID 30529165)
- [NFE2L2 protein affects the susceptibility to the compound] which affects the expression of ARL6IP1 mRNA (PMID 30529165)
- ARNT gene mutant form inhibits the reaction [the compound deficiency results in increased expression of CCL2 mRNA] (PMID 20412331)
- ARNT gene mutant form inhibits the reaction [the compound deficiency results in increased expression of PDGFB mRNA] (PMID 20412331)
- ARNT gene mutant form inhibits the reaction [the compound deficiency results in increased expression of SLC2A1 mRNA] (PMID 20412331)
- ARNT gene mutant form inhibits the reaction [the compound deficiency results in increased expression of VEGFA mRNA] (PMID 20412331)
- ARNT gene mutant form results in decreased susceptibility to the compound deficiency (PMID 20412331)
- ARNT protein affects the reaction [the compound deficiency results in increased expression of CA9 mRNA] (PMID 19154183)
- [Glucose co-treated with the compound deficiency] inhibits the reaction [ARNT protein binds to HIF1A protein] (PMID 18227068)
- [NFE2L2 protein affects the susceptibility to the compound] which affects the expression of ARRB1 mRNA (PMID 30529165)
- [NFE2L2 protein affects the susceptibility to the compound] which affects the expression of ARSB mRNA (PMID 30529165)
- [NFE2L2 protein affects the susceptibility to the compound] which affects the expression of ART3 mRNA (PMID 30529165)
- [NFE2L2 protein affects the susceptibility to the compound] which affects the expression of ARTN mRNA (PMID 30529165)
- [NFE2L2 protein affects the susceptibility to the compound] which affects the expression of ARV1 mRNA (PMID 30529165)
- [NFE2L2 protein affects the susceptibility to the compound] which affects the expression of ASB4 mRNA (PMID 30529165)
- [NFE2L2 protein affects the susceptibility to the compound] which affects the expression of ASNS mRNA (PMID 30529165)
- [NFE2L2 protein affects the susceptibility to the compound] which affects the expression of ASPN mRNA (PMID 30529165)
- [NFE2L2 protein affects the susceptibility to the compound] which affects the expression of ATAD3A mRNA (PMID 30529165)
- ATF1 protein promotes the reaction [the compound deficiency results in increased expression of UCP3 protein] (PMID 18579531)
- the compound deficiency promotes the reaction [[ATF1 protein binds to UCP3 promoter] which results in increased expression of UCP3 mRNA] (PMID 18579531)
- SB 203580 inhibits the reaction [the compound deficiency results in increased phosphorylation of ATF1 protein] (PMID 18579531)
- [NFE2L2 protein affects the susceptibility to the compound] which affects the expression of ATF3 mRNA (PMID 30529165)
- [NFE2L2 protein affects the susceptibility to the compound] which affects the expression of ATF4 mRNA (PMID 30529165)
- 1-(4-(6-bromobenzo(1,3)dioxol-5-yl)-3a,4,5,9b-tetrahydro-3H-cyclopenta(c)quinolin-8-yl)ethanone inhibits the reaction [the compound results in increased expression of ATF6 protein] (PMID 32996202)
- 4-(6-bromo-1,3-benzodioxol-5-yl)-3a,4,5,9b-3H-cyclopenta(c)quinoline inhibits the reaction [1-(4-(6-bromobenzo(1,3)dioxol-5-yl)-3a,4,5,9b-tetrahydro-3H-cyclopenta(c)quinolin-8-yl)ethanone inhibits the reaction [the compound results in increased expression of ATF6 protein]] (PMID 32996202)
- [sulforaphane affects the susceptibility to the compound] which affects the expression of ATG12 mRNA (PMID 30529165)
- [NFE2L2 protein affects the susceptibility to the compound] which affects the expression of ATIC mRNA (PMID 30529165)
- [NFE2L2 protein affects the susceptibility to the compound] which affects the expression of ATOSA mRNA (PMID 30529165)
- [NFE2L2 protein affects the susceptibility to the compound] which affects the expression of ATP1A2 mRNA (PMID 30529165)
- [NFE2L2 protein affects the susceptibility to the compound] which affects the expression of ATP2A3 mRNA (PMID 30529165)
- [sulforaphane affects the susceptibility to the compound] which affects the expression of ATP6V0D2 mRNA (PMID 30529165)
- [NFE2L2 protein affects the susceptibility to the compound] which affects the expression of ATP6V1C2 mRNA (PMID 30529165)
- tetrathiomolybdate inhibits the reaction [the compound deficiency affects the localization of ATP7A protein] (PMID 19351718)
- [NFE2L2 protein affects the susceptibility to the compound] which affects the expression of ATP7B mRNA (PMID 30529165)
- [NFE2L2 protein affects the susceptibility to the compound] which affects the expression of ATP8A1 mRNA (PMID 30529165)
- [NFE2L2 protein affects the susceptibility to the compound] which affects the expression of AVPI1 mRNA (PMID 30529165)
- [NFE2L2 protein affects the susceptibility to the compound] which affects the expression of AVPR1A mRNA (PMID 30529165)
- [NFE2L2 protein affects the susceptibility to the compound] which affects the expression of AZGP1 mRNA (PMID 30529165)
- the compound inhibits the reaction [the compound deficiency results in increased expression of AZIN1 mRNA] (PMID 22629407)
- [sulforaphane affects the susceptibility to the compound] which affects the expression of B3GAT3 mRNA (PMID 30529165)
- [NFE2L2 protein affects the susceptibility to the compound] which affects the expression of BACH2 mRNA (PMID 30529165)
- [sulforaphane affects the susceptibility to the compound] which affects the expression of BAG3 mRNA (PMID 30529165)
- [NFE2L2 protein affects the susceptibility to the compound] which affects the expression of BANK1 mRNA (PMID 30529165)
- [sulforaphane affects the susceptibility to the compound] which affects the expression of BAP1 mRNA (PMID 30529165)
- [NFE2L2 protein affects the susceptibility to the compound] which affects the expression of BATF mRNA (PMID 30529165)
- 2-(1,3-benzodioxol-5-yl)-N-(5-methyl-4-(1-(2-methylbenzoyl)-2,3-dihydroindol-5-yl)-1,3-thiazol-2-yl)acetamide inhibits the reaction [Isoflurane inhibits the reaction [[Glucose deficiency co-treated with the compound deficiency] results in increased expression of BAX mRNA]] (PMID 33508982)
- 2-(1,3-benzodioxol-5-yl)-N-(5-methyl-4-(1-(2-methylbenzoyl)-2,3-dihydroindol-5-yl)-1,3-thiazol-2-yl)acetamide inhibits the reaction [Isoflurane inhibits the reaction [[Glucose deficiency co-treated with the compound deficiency] results in increased expression of BAX protein]] (PMID 33508982)
- 2-(1,3-benzodioxol-5-yl)-N-(5-methyl-4-(1-(2-methylbenzoyl)-2,3-dihydroindol-5-yl)-1,3-thiazol-2-yl)acetamide inhibits the reaction [wedelolactone inhibits the reaction [the compound results in increased expression of BAX protein]] (PMID 39110510)
- 2-(1,3-benzodioxol-5-yl)-N-(5-methyl-4-(1-(2-methylbenzoyl)-2,3-dihydroindol-5-yl)-1,3-thiazol-2-yl)acetamide promotes the reaction [[Glucose deficiency co-treated with the compound deficiency] results in increased expression of BAX mRNA] (PMID 33508982)
- 2-(1,3-benzodioxol-5-yl)-N-(5-methyl-4-(1-(2-methylbenzoyl)-2,3-dihydroindol-5-yl)-1,3-thiazol-2-yl)acetamide promotes the reaction [[Glucose deficiency co-treated with the compound deficiency] results in increased expression of BAX protein] (PMID 33508982)
- atractylenolide III inhibits the reaction [[the compound deficiency co-treated with Glucose deficiency] results in increased expression of BAX protein] (PMID 39326406)
- Edaravone inhibits the reaction [[the compound deficiency co-treated with Glucose deficiency] results in increased expression of BAX protein] (PMID 39326406)
- [Glucose deficiency co-treated with the compound deficiency] results in increased expression of BAX mRNA (PMID 33508982)
- [Glucose deficiency co-treated with the compound deficiency] results in increased expression of BAX protein (PMID 33508982, 33759271)
- HIF1A protein affects the reaction [[Glucose deficiency co-treated with the compound deficiency] results in increased expression of BAX protein] (PMID 33759271)
- HIF1A protein affects the reaction [MIR186 mRNA affects the reaction [[Glucose deficiency co-treated with the compound deficiency] results in increased expression of BAX protein]] (PMID 33759271)
- Isoflurane inhibits the reaction [2-(1,3-benzodioxol-5-yl)-N-(5-methyl-4-(1-(2-methylbenzoyl)-2,3-dihydroindol-5-yl)-1,3-thiazol-2-yl)acetamide promotes the reaction [[Glucose deficiency co-treated with the compound deficiency] results in increased expression of BAX mRNA]] (PMID 33508982)
- Isoflurane inhibits the reaction [2-(1,3-benzodioxol-5-yl)-N-(5-methyl-4-(1-(2-methylbenzoyl)-2,3-dihydroindol-5-yl)-1,3-thiazol-2-yl)acetamide promotes the reaction [[Glucose deficiency co-treated with the compound deficiency] results in increased expression of BAX protein]] (PMID 33508982)
- Isoflurane inhibits the reaction [[Glucose deficiency co-treated with the compound deficiency] results in increased expression of BAX mRNA] (PMID 33508982)
- Isoflurane inhibits the reaction [[Glucose deficiency co-treated with the compound deficiency] results in increased expression of BAX protein] (PMID 33508982)
- MIR186 mRNA affects the reaction [[Glucose deficiency co-treated with the compound deficiency] results in increased expression of BAX protein] (PMID 33759271)
- MIR186 mRNA inhibits the reaction [[Glucose deficiency co-treated with the compound deficiency] results in increased expression of BAX protein] (PMID 33759271)
- [NFE2L2 protein affects the susceptibility to the compound] which affects the expression of BAX mRNA (PMID 30529165)
- [the compound deficiency co-treated with Glucose deficiency] results in increased expression of BAX (PMID 25238743)
- [the compound deficiency co-treated with Glucose deficiency] results in increased expression of BAX protein (PMID 24682241, 39326406)
- [the compound deficiency co-treated with Glucose deficiency] results in increased expression of BAX protein modified form (PMID 28675767)
- Resveratrol inhibits the reaction [[the compound deficiency co-treated with Glucose deficiency] results in increased expression of BAX protein] (PMID 24682241)
- SIRT7 protein inhibits the reaction [[the compound deficiency co-treated with Glucose deficiency] results in increased expression of BAX protein] (PMID 28675767)
- U 0126 inhibits the reaction [[the compound deficiency co-treated with Glucose deficiency] results in increased expression of BAX protein] (PMID 24682241)
- wedelolactone inhibits the reaction [the compound results in increased expression of BAX protein] (PMID 39110510)
- [the compound deficiency co-treated with Glucose deficiency] results in increased expression of BBC3 protein modified form (PMID 28675767)
- SIRT7 protein inhibits the reaction [[the compound deficiency co-treated with Glucose deficiency] results in increased expression of BBC3 protein] (PMID 28675767)
- [sulforaphane affects the susceptibility to the compound] which affects the expression of BCKDHA mRNA (PMID 30529165)
- [sulforaphane affects the susceptibility to the compound] which affects the expression of BCL10 mRNA (PMID 30529165)
- [NFE2L2 protein affects the susceptibility to the compound] which affects the expression of BCL11A mRNA (PMID 30529165)
- [NFE2L2 protein affects the susceptibility to the compound] which affects the expression of BCL11B mRNA (PMID 30529165)
- 2-(1,3-benzodioxol-5-yl)-N-(5-methyl-4-(1-(2-methylbenzoyl)-2,3-dihydroindol-5-yl)-1,3-thiazol-2-yl)acetamide inhibits the reaction [Isoflurane inhibits the reaction [[Glucose deficiency co-treated with the compound deficiency] results in decreased expression of BCL2 mRNA]] (PMID 33508982)
- 2-(1,3-benzodioxol-5-yl)-N-(5-methyl-4-(1-(2-methylbenzoyl)-2,3-dihydroindol-5-yl)-1,3-thiazol-2-yl)acetamide inhibits the reaction [Isoflurane inhibits the reaction [[Glucose deficiency co-treated with the compound deficiency] results in decreased expression of BCL2 protein]] (PMID 33508982)
- 2-(1,3-benzodioxol-5-yl)-N-(5-methyl-4-(1-(2-methylbenzoyl)-2,3-dihydroindol-5-yl)-1,3-thiazol-2-yl)acetamide inhibits the reaction [wedelolactone inhibits the reaction [the compound results in decreased expression of BCL2 protein]] (PMID 39110510)
- 2-(1,3-benzodioxol-5-yl)-N-(5-methyl-4-(1-(2-methylbenzoyl)-2,3-dihydroindol-5-yl)-1,3-thiazol-2-yl)acetamide promotes the reaction [[Glucose deficiency co-treated with the compound deficiency] results in decreased expression of BCL2 mRNA] (PMID 33508982)
- 2-(1,3-benzodioxol-5-yl)-N-(5-methyl-4-(1-(2-methylbenzoyl)-2,3-dihydroindol-5-yl)-1,3-thiazol-2-yl)acetamide promotes the reaction [[Glucose deficiency co-treated with the compound deficiency] results in decreased expression of BCL2 protein] (PMID 33508982)
- atractylenolide III inhibits the reaction [[the compound deficiency co-treated with Glucose deficiency] results in decreased expression of BCL2 protein] (PMID 39326406)
- cyclopamine inhibits the reaction [[the compound deficiency co-treated with Glucose deficiency] results in increased expression of BCL2 mRNA] (PMID 27481074)
- cyclopamine inhibits the reaction [polydatin promotes the reaction [[the compound deficiency co-treated with Glucose deficiency] results in increased expression of BCL2 mRNA]] (PMID 27481074)
- [Glucose deficiency co-treated with the compound deficiency] results in decreased expression of BCL2 mRNA (PMID 33508982)
- [Glucose deficiency co-treated with the compound deficiency] results in decreased expression of BCL2 protein (PMID 33508982, 33759271)
- HIF1A protein affects the reaction [[Glucose deficiency co-treated with the compound deficiency] results in decreased expression of BCL2 protein] (PMID 33759271)
- HIF1A protein affects the reaction [MIR186 mRNA affects the reaction [[Glucose deficiency co-treated with the compound deficiency] results in decreased expression of BCL2 protein]] (PMID 33759271)
- Isoflurane inhibits the reaction [2-(1,3-benzodioxol-5-yl)-N-(5-methyl-4-(1-(2-methylbenzoyl)-2,3-dihydroindol-5-yl)-1,3-thiazol-2-yl)acetamide promotes the reaction [[Glucose deficiency co-treated with the compound deficiency] results in decreased expression of BCL2 mRNA]] (PMID 33508982)
- Isoflurane inhibits the reaction [2-(1,3-benzodioxol-5-yl)-N-(5-methyl-4-(1-(2-methylbenzoyl)-2,3-dihydroindol-5-yl)-1,3-thiazol-2-yl)acetamide promotes the reaction [[Glucose deficiency co-treated with the compound deficiency] results in decreased expression of BCL2 protein]] (PMID 33508982)
- Isoflurane inhibits the reaction [[Glucose deficiency co-treated with the compound deficiency] results in decreased expression of BCL2 mRNA] (PMID 33508982)
- Isoflurane inhibits the reaction [[Glucose deficiency co-treated with the compound deficiency] results in decreased expression of BCL2 protein] (PMID 33508982)
- MIR186 mRNA affects the reaction [[Glucose deficiency co-treated with the compound deficiency] results in decreased expression of BCL2 protein] (PMID 33759271)
- MIR186 mRNA inhibits the reaction [[Glucose deficiency co-treated with the compound deficiency] results in decreased expression of BCL2 protein] (PMID 33759271)
- MIR210 mRNA inhibits the reaction [[the compound deficiency co-treated with Glucose deficiency] results in decreased expression of BCL2 mRNA] (PMID 23108914)
- [the compound deficiency co-treated with Glucose deficiency] results in decreased expression of BCL2 mRNA (PMID 23108914)
- [the compound deficiency co-treated with Glucose deficiency] results in decreased expression of BCL2 protein (PMID 23108914, 24682241, 39326406)
- [the compound deficiency co-treated with Glucose deficiency] results in increased expression of BCL2 mRNA (PMID 27481074)
- polydatin promotes the reaction [[the compound deficiency co-treated with Glucose deficiency] results in increased expression of BCL2 mRNA] (PMID 27481074)
- Resveratrol inhibits the reaction [[the compound deficiency co-treated with Glucose deficiency] results in decreased expression of BCL2 protein] (PMID 24682241)
- U 0126 inhibits the reaction [[the compound deficiency co-treated with Glucose deficiency] results in decreased expression of BCL2 protein] (PMID 24682241)
- wedelolactone inhibits the reaction [the compound results in decreased expression of BCL2 protein] (PMID 39110510)
- [NFE2L2 protein affects the susceptibility to the compound] which affects the expression of BCL2L1 mRNA (PMID 30529165)
- the compound inhibits the reaction [the compound deficiency results in increased expression of BCL2L1 mRNA] (PMID 22629407)
- [NFE2L2 protein affects the susceptibility to the compound] which affects the expression of BCL3 mRNA (PMID 30529165)
- [NFE2L2 protein affects the susceptibility to the compound] which affects the expression of BDKRB1 mRNA (PMID 30529165)
- [NFE2L2 protein affects the susceptibility to the compound] which affects the expression of BDKRB2 mRNA (PMID 30529165)
- 1-(2-(3-(4-methoxyphenyl)propoxy)-4-methoxyphenylethyl)-1H-imidazole inhibits the reaction [the compound deficiency results in increased secretion of BDNF protein] (PMID 16553631)
- Acetylcysteine inhibits the reaction [the compound deficiency results in increased secretion of BDNF protein] (PMID 16553631)
- [Cadmium results in decreased transport of Calcium] inhibits the reaction [the compound deficiency results in increased secretion of BDNF protein] (PMID 16553631)
- Calcium affects the reaction [the compound deficiency results in increased secretion of BDNF protein] (PMID 16553631)
- Dantrolene inhibits the reaction [the compound deficiency results in increased secretion of BDNF protein] (PMID 16553631)
- the compound deficiency results in increased secretion of and results in increased expression of BDNF protein (PMID 16553631)
- tetrakis(N-methyl-4-pyridiniumyl)porphine manganese(III) complex inhibits the reaction [the compound deficiency results in increased secretion of BDNF protein] (PMID 16553631)
- [NFE2L2 protein affects the susceptibility to the compound] which affects the expression of BEAN1 mRNA (PMID 30529165)
- epigallocatechin gallate inhibits the reaction [[the compound deficiency co-treated with Blood Glucose deficiency] results in increased expression of BECN1 protein] (PMID 34740634)
- Octreotide inhibits the reaction [[[the compound deficiency co-treated with Blood Glucose deficiency] co-treated with [the compound co-treated with Blood Glucose]] results in decreased expression of BECN1 protein] (PMID 35307376)
- [[the compound deficiency co-treated with Blood Glucose deficiency] co-treated with [the compound co-treated with Blood Glucose]] results in decreased expression of BECN1 protein (PMID 35307376)
- [the compound deficiency co-treated with Blood Glucose deficiency] results in increased expression of BECN1 protein (PMID 34740634)
- [the compound deficiency co-treated with the compound] results in decreased expression of BECN1 protein (PMID 35307376)
- SIRT1 promotes the reaction [SNHG12 mRNA inhibits the reaction [[the compound deficiency co-treated with the compound] results in decreased expression of BECN1 protein]] (PMID 35307376)
- SNHG12 mRNA inhibits the reaction [[the compound deficiency co-treated with the compound] results in decreased expression of BECN1 protein] (PMID 35307376)
- SNHG12 mRNA promotes the reaction [Octreotide inhibits the reaction [[[the compound deficiency co-treated with Blood Glucose deficiency] co-treated with [the compound co-treated with Blood Glucose]] results in decreased expression of BECN1 mRNA]] (PMID 35307376)
- YAP1 promotes the reaction [SNHG12 mRNA inhibits the reaction [[the compound deficiency co-treated with the compound] results in decreased expression of BECN1 protein]] (PMID 35307376)
- [NFE2L2 protein affects the susceptibility to the compound] which affects the expression of BEX2 mRNA (PMID 30529165)
- [NFE2L2 protein affects the susceptibility to the compound] which affects the expression of BEX4 mRNA (PMID 30529165)
- [NFE2L2 protein affects the susceptibility to the compound] which affects the expression of BHLHE22 mRNA (PMID 30529165)
- [NFE2L2 protein affects the susceptibility to the compound] which affects the expression of BHLHE40 mRNA (PMID 30529165)
- [NFE2L2 protein affects the susceptibility to the compound] which affects the expression of BID mRNA (PMID 30529165)
- [NFE2L2 protein affects the susceptibility to the compound] which affects the expression of BLK mRNA (PMID 30529165)
- [NFE2L2 protein affects the susceptibility to the compound] which affects the expression of BLOC1S2 mRNA (PMID 30529165)
- [NFE2L2 protein affects the susceptibility to the compound] which affects the expression of BMF mRNA (PMID 30529165)
- [NFE2L2 protein affects the susceptibility to the compound] which affects the expression of BMP2 mRNA (PMID 30529165)
- [NFE2L2 protein affects the susceptibility to the compound] which affects the expression of BMP4 mRNA (PMID 30529165)
- [sulforaphane affects the susceptibility to the compound] which affects the expression of BMP4 mRNA (PMID 30529165)
- [NFE2L2 protein affects the susceptibility to the compound] which affects the expression of BMP6 mRNA (PMID 30529165)
- [NFE2L2 protein affects the susceptibility to the compound] which affects the expression of BPGM mRNA (PMID 30529165)
- [NFE2L2 protein affects the susceptibility to the compound] which affects the expression of BPHL mRNA (PMID 30529165)
- [NFE2L2 protein affects the susceptibility to the compound] which affects the expression of BRINP1 mRNA (PMID 30529165)
- [NFE2L2 protein affects the susceptibility to the compound] which affects the expression of BRIX1 mRNA (PMID 30529165)
- [sulforaphane affects the susceptibility to the compound] which affects the expression of BROX mRNA (PMID 30529165)
- the compound inhibits the reaction [the compound deficiency results in increased expression of BSDC1 mRNA] (PMID 22629407)
- [sulforaphane affects the susceptibility to the compound] which affects the expression of BTAF1 mRNA (PMID 30529165)
- [NFE2L2 protein affects the susceptibility to the compound] which affects the expression of BTBD19 mRNA (PMID 30529165)
- [NFE2L2 protein affects the susceptibility to the compound] which affects the expression of BTLA mRNA (PMID 30529165)
- [sulforaphane affects the susceptibility to the compound] which affects the expression of BTNL9 mRNA (PMID 30529165)
- [NFE2L2 protein affects the susceptibility to the compound] which affects the expression of BYSL mRNA (PMID 30529165)
- [NFE2L2 protein affects the susceptibility to the compound] which affects the expression of BZW1 mRNA (PMID 30529165)
- [N-(oxo-5,6-dihydrophenanthridin-2-yl)-N,N-dimethylacetamide hydrochloride co-treated with [the compound deficiency co-treated with Blood Glucose deficiency]] results in increased expression of C1QB mRNA (PMID 19640911)
- [NFE2L2 protein affects the susceptibility to the compound] which affects the expression of C1QBP mRNA (PMID 30529165)
- [NFE2L2 protein affects the susceptibility to the compound] which affects the expression of C1QTNF2 mRNA (PMID 30529165)
- [NFE2L2 protein affects the susceptibility to the compound] which affects the expression of C1QTNF3 mRNA (PMID 30529165)
- [NFE2L2 protein affects the susceptibility to the compound] which affects the expression of C1QTNF7 mRNA (PMID 30529165)
- [the compound deficiency co-treated with Glucose deficiency] results in increased expression of C3 mRNA (PMID 23199288)
- [NFE2L2 protein affects the susceptibility to the compound] which affects the expression of C3AR1 mRNA (PMID 30529165)
- [NFE2L2 protein affects the susceptibility to the compound] which affects the expression of C6 mRNA (PMID 30529165)
- Tetrachlorodibenzodioxin inhibits the reaction [the compound deficiency results in increased expression of CA9 mRNA] (PMID 19154183)
- [NFE2L2 protein affects the susceptibility to the compound] which affects the expression of CADM1 mRNA (PMID 30529165)
- [NFE2L2 protein affects the susceptibility to the compound] which affects the expression of CADPS2 mRNA (PMID 30529165)
- Simvastatin inhibits the reaction [the compound deficiency results in decreased expression of CALB1 mRNA] (PMID 16373842)
- [NFE2L2 protein affects the susceptibility to the compound] which affects the expression of CALCOCO1 mRNA (PMID 30529165)
- the compound inhibits the reaction [the compound deficiency results in increased expression of CALCRL mRNA] (PMID 22629407)
- [NFE2L2 protein affects the susceptibility to the compound] which affects the expression of CALD1 mRNA (PMID 30529165)
- [NFE2L2 protein affects the susceptibility to the compound] which affects the expression of CALHM2 mRNA (PMID 30529165)
- [NFE2L2 protein affects the susceptibility to the compound] which affects the expression of CAMP mRNA (PMID 30529165)
- [NFE2L2 protein affects the susceptibility to the compound] which affects the expression of CAPG mRNA (PMID 30529165)
- [NFE2L2 protein affects the susceptibility to the compound] which affects the expression of CAR13 mRNA (PMID 30529165)
- [NFE2L2 protein affects the susceptibility to the compound] which affects the expression of CAR8 mRNA (PMID 30529165)
- [NFE2L2 protein affects the susceptibility to the compound] which affects the expression of CARS1 mRNA (PMID 30529165)
- the compound deficiency affects the reaction [NFE2L2 protein affects the expression of CASP1 mRNA] (PMID 39038764)
- 2-(1,3-benzodioxol-5-yl)-N-(5-methyl-4-(1-(2-methylbenzoyl)-2,3-dihydroindol-5-yl)-1,3-thiazol-2-yl)acetamide inhibits the reaction [Isoflurane inhibits the reaction [[Glucose deficiency co-treated with the compound deficiency] results in increased cleavage of CASP3 protein]] (PMID 33508982)
- 2-(1,3-benzodioxol-5-yl)-N-(5-methyl-4-(1-(2-methylbenzoyl)-2,3-dihydroindol-5-yl)-1,3-thiazol-2-yl)acetamide inhibits the reaction [Isoflurane inhibits the reaction [[Glucose deficiency co-treated with the compound deficiency] results in increased expression of CASP3 mRNA]] (PMID 33508982)
- 2-(1,3-benzodioxol-5-yl)-N-(5-methyl-4-(1-(2-methylbenzoyl)-2,3-dihydroindol-5-yl)-1,3-thiazol-2-yl)acetamide inhibits the reaction [wedelolactone inhibits the reaction [the compound results in increased cleavage of CASP3 protein]] (PMID 39110510)
- 2-(1,3-benzodioxol-5-yl)-N-(5-methyl-4-(1-(2-methylbenzoyl)-2,3-dihydroindol-5-yl)-1,3-thiazol-2-yl)acetamide promotes the reaction [[Glucose deficiency co-treated with the compound deficiency] results in increased cleavage of CASP3 protein] (PMID 33508982)
- 2-(1,3-benzodioxol-5-yl)-N-(5-methyl-4-(1-(2-methylbenzoyl)-2,3-dihydroindol-5-yl)-1,3-thiazol-2-yl)acetamide promotes the reaction [[Glucose deficiency co-treated with the compound deficiency] results in increased expression of CASP3 mRNA] (PMID 33508982)
- atractylenolide III inhibits the reaction [[the compound deficiency co-treated with Glucose deficiency] results in increased expression of CASP3 protein] (PMID 39326406)
- bazedoxifene promotes the reaction [the compound deficiency results in increased activity of CASP3 protein] (PMID 28859903)
- [Butylated Hydroxytoluene co-treated with the compound] results in increased cleavage of CASP3 protein (PMID 16272459)
- CDX2 protein inhibits the reaction [the compound deficiency results in increased activity of CASP3 protein] (PMID 38295844)
- CTNNB1 protein promotes the reaction [the compound deficiency results in increased activity of CASP3 protein] (PMID 38295844)
- Edaravone inhibits the reaction [[the compound deficiency co-treated with Glucose deficiency] results in increased expression of CASP3 protein] (PMID 39326406)
- [Glucose deficiency co-treated with the compound deficiency] results in increased cleavage of CASP3 protein (PMID 33508982, 33759271)
- [Glucose deficiency co-treated with the compound deficiency] results in increased expression of CASP3 mRNA (PMID 33508982)
- HIF1A protein affects the reaction [[Glucose deficiency co-treated with the compound deficiency] results in increased cleavage of CASP3 protein] (PMID 33759271)
- HIF1A protein affects the reaction [MIR186 mRNA affects the reaction [[Glucose deficiency co-treated with the compound deficiency] results in increased cleavage of CASP3 protein]] (PMID 33759271)
- Isoflurane inhibits the reaction [2-(1,3-benzodioxol-5-yl)-N-(5-methyl-4-(1-(2-methylbenzoyl)-2,3-dihydroindol-5-yl)-1,3-thiazol-2-yl)acetamide promotes the reaction [[Glucose deficiency co-treated with the compound deficiency] results in increased cleavage of CASP3 protein]] (PMID 33508982)
- Isoflurane inhibits the reaction [2-(1,3-benzodioxol-5-yl)-N-(5-methyl-4-(1-(2-methylbenzoyl)-2,3-dihydroindol-5-yl)-1,3-thiazol-2-yl)acetamide promotes the reaction [[Glucose deficiency co-treated with the compound deficiency] results in increased expression of CASP3 mRNA]] (PMID 33508982)
- Isoflurane inhibits the reaction [[Glucose deficiency co-treated with the compound deficiency] results in increased cleavage of CASP3 protein] (PMID 33508982)
- Isoflurane inhibits the reaction [[Glucose deficiency co-treated with the compound deficiency] results in increased expression of CASP3 mRNA] (PMID 33508982)
- MIR144 mRNA promotes the reaction [[the compound deficiency co-treated with Glucose deficiency] results in increased activity of CASP3 protein] (PMID 29457851)
- MIR186 mRNA affects the reaction [[Glucose deficiency co-treated with the compound deficiency] results in increased cleavage of CASP3 protein] (PMID 33759271)
- MIR186 mRNA inhibits the reaction [[Glucose deficiency co-treated with the compound deficiency] results in increased cleavage of CASP3 protein] (PMID 33759271)
- NFE2L2 protein affects the reaction [PHLPP2 protein affects the reaction [the compound deficiency results in increased activity of CASP3 protein]] (PMID 31610156)
- Octreotide inhibits the reaction [[[the compound deficiency co-treated with Blood Glucose deficiency] co-treated with [the compound co-treated with Blood Glucose]] results in increased cleavage of CASP3 protein] (PMID 35307376)

Compound: Oxygen (MeSH D010100)
